Pathway: tetrahydrofolate interconversion
Organism: Bacillus anthracis (strain A0248)

Class: One-carbon metabolism

Member: Formate--tetrahydrofolate ligase, gene fhs (BAA_2173), UniProt C3P858, EC 6.3.4.3
  (6S)-5,6,7,8-tetrahydrofolate + formate + ATP = (6R)-10-formyltetrahydrofolate + ADP + phosphate [RHEA:20221]
  Evidence for the pathway: by sequence model
Member: Bifunctional protein FolD, gene folD (BAA_4422), UniProt C3P7W0, EC 1.5.1.5, 3.5.4.9
  (6R)-5,10-methylene-5,6,7,8-tetrahydrofolate + NADP(+) = (6R)-5,10-methenyltetrahydrofolate + NADPH [RHEA:22812]
  (6R)-5,10-methenyltetrahydrofolate + H2O = (6R)-10-formyltetrahydrofolate + H(+) [RHEA:23700]
  Evidence for the pathway: by sequence model
Member: Serine hydroxymethyltransferase, gene glyA (BAA_5586), UniProt C3P1G5, EC 2.1.2.1
  (6R)-5,10-methylene-5,6,7,8-tetrahydrofolate + glycine + H2O = (6S)-5,6,7,8-tetrahydrofolate + L-serine [RHEA:15481]
  Cofactors: pyridoxal 5'-phosphate
  Location: Cytoplasm
  Evidence for the pathway: by sequence model
